MNXR169475: reaction in the MetaNetX namespace

Reaction: (8S)-hydroperoxy-(14S,15R)-epoxy-(5Z,9E,11Z)-eicosatrienoate = (14S,15R)-epoxy-(5Z,8Z,11Z)-eicosatrienoate + O2
Mass and charge balanced.
Compounds:
- (8S)-hydroperoxy-(14S,15R)-epoxy-(5Z,9E,11Z)-eicosatrienoate (MNXM163054; chebi:132068), C20H31O5, charge -1, SMILES CCCCC[C@H]1O[C@H]1C/C=C\C=C\[C@H](C/C=C\CCCC(=O)[O-])OO
- (14S,15R)-epoxy-(5Z,8Z,11Z)-eicosatrienoate (MNXM33393; chebi:131964), C20H31O3, charge -1, SMILES CCCCC[C@H]1O[C@H]1C/C=C\C/C=C\C/C=C\CCCC(=O)[O-]
- O2 (MNXM735438; chebi:15379), O2, charge 0, SMILES O=O

The same reaction in each source database:
- Rhea 50288: (14S,15R)-epoxy-(5Z,8Z,11Z)-eicosatrienoate + O2 = (8S)-hydroperoxy-(14S,15R)-epoxy-(5Z,9E,11Z)-eicosatrienoate
